Pathway: tRNA-queuosine biosynthesis
Organism: Aquifex aeolicus (strain VF5)

Class: tRNA modification

Member: S-adenosylmethionine:tRNA ribosyltransferase-isomerase, gene queA (aq_894), UniProt O67043, EC 2.4.99.17
  7-aminomethyl-7-carbaguanosine(34) in tRNA + S-adenosyl-L-methionine = epoxyqueuosine(34) in tRNA + adenine + L-methionine + 2 H(+) [RHEA:32155]
  Location: Cytoplasm
  Evidence for the pathway: by sequence model
Member: NADPH-dependent 7-cyano-7-deazaguanine reductase, gene queF (aq_931), UniProt O67073, EC 1.7.1.13
  7-aminomethyl-7-carbaguanine + 2 NADP(+) = 7-cyano-7-carbaguanine + 2 NADPH + 3 H(+) [RHEA:13409]
  Location: Cytoplasm
  Evidence for the pathway: by sequence model
Member: Queuine tRNA-ribosyltransferase, gene tgt (aq_1308), UniProt O67331, EC 2.4.2.29
  7-aminomethyl-7-carbaguanine + guanosine(34) in tRNA = 7-aminomethyl-7-carbaguanosine(34) in tRNA + guanine [RHEA:24104]
  Cofactors: Zn(2+)
  Function: Catalyzes the base-exchange of a guanine (G) residue with the queuine precursor 7-aminomethyl-7-deazaguanine (PreQ1) at position 34 (anticodon wobble position) in tRNAs with GU(N) anticodons (tRNA-Asp, -Asn, -His and -Tyr). Catalysis occurs through a double-displacement mechanism. The nucleophile active site attacks the C1' of nucleotide 34 to detach the guanine base from the RNA, forming a covalent enzyme-RNA intermediate. The proton acceptor active site deprotonates the incoming PreQ1, allowing a nucleophilic attack on the C1' of the ribose to form the product. After dissociation, two additional enzymatic reactions on the tRNA convert PreQ1 to queuine (Q), resulting in the hypermodified nucleoside queuosine (7-(((4,5-cis-dihydroxy-2-cyclopenten-1-yl)amino)methyl)-7-deazaguanosine).
  Evidence for the pathway: by sequence model
